A compound

Properties
- Formula: C21H32O3
- Exact mass: 332.2351
- Mol weight: 332.48

Reactions
- this compound <=> 16,17-Didehydropregnenolone + H2O (R05174, EC 4.2.1.98)

Classification
- Lipids > ST  Sterol lipids > ST02 Steroids > ST0203 C21 steroids (gluco/mineralocorticoids, progestogins) and derivatives

This compound is 16alpha-Hydroxypregnenolone.
KEGG compound C06390
Also called: 3beta,16alpha-Dihydroxypregn-5-en-20-one

Cross-references
- CAS: 520-88-7
- PubChem: 8626
- ChEBI: 771
- LIPIDMAPS: LMST02030172
- J-GLOBAL: J564.832G
